# hyaluronidase
Organism: Homo sapiens
Source: OmniPath, functional category of intercellular communication
Parent category: secreted enzyme

Members (3):
- CEMIP, HYAL1, HYAL3